oligo-1,6-glucosidase
Rhea reaction RHEA:68864

Enzyme classification: EC 3.2.1.10, oligo-1,6-glucosidase
Equation: isomaltose + H2O = alpha-D-glucose + D-glucose
Left side:
- isomaltose: CHEBI:28189; formula C12H22O11, charge 0; SMILES OC[C@H]1O[C@H](OC[C@H]2OC(O)[C@H](O)[C@@H](O)[C@@H]2O)[C@H](O)[C@@H](O)[C@@H]1O
- H2O [water]: CHEBI:15377; formula H2O, charge 0; SMILES O
Right side:
- alpha-D-glucose [α-D-glucose]: CHEBI:17925; formula C6H12O6, charge 0; SMILES OC[C@H]1O[C@H](O)[C@H](O)[C@@H](O)[C@@H]1O
- D-glucose [D-glucopyranose]: CHEBI:4167; formula C6H12O6, charge 0; SMILES OC[C@H]1OC(O)[C@H](O)[C@@H](O)[C@@H]1O
Reaction SMILES (left to right): OC[C@H]1O[C@H](OC[C@H]2OC(O)[C@H](O)[C@@H](O)[C@@H]2O)[C@H](O)[C@@H](O)[C@@H]1O.[H]O[H]>>OC[C@H]1O[C@H](O)[C@H](O)[C@@H](O)[C@@H]1O.OC[C@H]1OC(O)[C@H](O)[C@@H](O)[C@@H]1O
Status: approved, chemically balanced.
Gene Ontology function: GO:0004574 oligo-1,6-glucosidase activity
Cross-references: MetaCyc 3.2.1.10-RXN; KEGG R01718

Enzymes curated in Swiss-Prot (7 proteins, 6 organisms):
- Homo sapiens (Human): MGAM, Maltase-glucoamylase (O43451; physiological direction left-to-right; experimental; PMID:27480812); SI, Sucrase-isomaltase, intestinal (P14410; experimental; PMID:20356844)
- Rattus norvegicus (Rat): Si, Sucrase-isomaltase, intestinal (P23739; experimental; PMID:27480812)
- Mus musculus (Mouse): Sis, Sucrase-isomaltase, intestinal (B5THE3; by similarity)
- Oryctolagus cuniculus (Rabbit): SI, Sucrase-isomaltase, intestinal (P07768; by similarity)
- Suncus murinus (Asian house shrew) (Musk shrew): SI, Sucrase-isomaltase, intestinal (O62653; by similarity)
- Sus scrofa (Pig): SI, Sucrase-isomaltase, intestinal (P56729; by similarity)

Literature: PMID:27480812
